N-[(S)-lactoyl]-L-phenylalanine (cpd39306) in ModelSEED biochemistry

formula C12H14NO4, charge -1; SMILES C[C@H](O)C(=O)N[C@@H](Cc1ccccc1)C(=O)[O-]; InChIKey IIRJJZHHNGABMQ-WPRPVWTQSA-M

Synonyms: (2S)-2-{[(2S)-2-hydroxypropanoyl]amino}-3-phenylpropanoate; N-L-lac-L-Phe anion; N-L-lac-L-Phe(1-); N-[(S)-lactoyl]-L-phenylalanine anion; N-[(S)-lactoyl]-L-phenylalanine(1-)

ChEBI 167456

Formed in:
- H2O [inside] + ATP [inside] + N-[(S)-lactoyl]-L-phenylalanine [inside] => ADP [inside] + Phosphate [inside] + H+ [inside] + N-[(S)-lactoyl]-L-phenylalanine [outside] (rxn56151)
- L-Phenylalanine + L-Lactate <=> H2O + N-[(S)-lactoyl]-L-phenylalanine (rxn56152)